5'-alpha-CMBHC (cpd23162) in ModelSEED biochemistry

formula C19H27O4, charge -1, mass 320.0; SMILES Cc1c(C)c2c(c(C)c1O)CCC(C)(CCCC(C)C(=O)[O-])O2; InChIKey QWPNLVBAEZJBMI-UHFFFAOYSA-M

Synonyms: 5'-alpha-carboxylmethylbutylhydroxychroman

MetaCyc CPD-11961

Formed in:
- 13'-OH-alpha-tocopherol => 5'-alpha-CMBHC (rxn21304)
Consumed in:
- 5'-alpha-CMBHC => alpha-CEHC (rxn21305)